E2f3 (MGI:MGI:1096340)
Organism: Mus musculus
Type: Gene Ontology causal activity model

Annotated activities:
- E2f3 has DNA binding [PMID 11980909]
- E2f3 has DNA-binding transcription factor activity [PMID 11980909]
- E2f3 acts causally upstream of or within positive regulation of cell population proliferation [PMID 12893818]
- E2f3 acts causally upstream of or within positive regulation of DNA-templated transcription [PMID 12893818]
- E2f3 acts causally upstream of or within regulation of DNA-templated transcription [PMID 11980909]
- E2f3 has protein binding; input Tfdp1 [PMID 15448153]
- E2f3 has protein binding; input Ccnd1 [PMID 11980909]